6-dehydro-28-norteasterone (cpd39721) in ModelSEED biochemistry

formula C27H44O4, charge 0; SMILES CC(C)C[C@@H](O)[C@H](O)[C@@H](C)[C@H]1CC[C@H]2[C@@H]3CC(=O)[C@H]4CC(=O)CC[C@]4(C)[C@H]3CC[C@]12C; InChIKey LEBLEEMZTVYEMR-YEDPTYDDSA-N

Synonyms: 28-nor-3-DT; 28-nor-3-dehydroteasterone; 3-dehydro28-norteasterone

MetaCyc CPD-25284; ChEBI 188991

Formed in:
- 2 O2 + 3-dehydro-6-deoxo-28-norteasterone + 2 reduced [NADPH--hemoprotein reductase] <=> 3 H2O + 2 H+ + 6-dehydro-28-norteasterone + 2 oxidized [NADPH--hemoprotein reductase] (rxn56861)
- O2 + 3-dehydro-6alpha-hydroxy-28-norteasterone + reduced [NADPH--hemoprotein reductase] <=> 2 H2O + H+ + 6-dehydro-28-norteasterone + oxidized [NADPH--hemoprotein reductase] (rxn56863)
- Acceptor + 28-nortyphasterol <=> Donor-H2 + 6-dehydro-28-norteasterone (rxn59016)
- O2 + Reduced flavin + 28-norteasterone <=> 2 H2O + H+ + Flavin + 6-dehydro-28-norteasterone (rxn60566)